# PKH2

Organism: Saccharomyces cerevisiae
Source: iPTMnet
Note: the organism is that of the substrates

Substrates (phosphorylation sites) (8):
- DCS2 (5'-(N(7)-methyl 5'-triphosphoguanosine)-(mRNA) diphosphatase): S63 (PhosphoGRID); PMID 19779198, 20702584, 21177495
- DUR3 (Dur3p): S251 (PhosphoGRID); T250 (PhosphoGRID); T684 (PhosphoGRID); PMID 17218313
- PKC1 (protein kinase C): T983 (PhosphoGRID); PMID 10074427, 10567559, 15470109, 18407956
- SCH9 (serine/threonine protein kinase SCH9): T570 (UniProt); PMID 17560372
- SLM1 (phosphatidylinositol 4,5-bisphosphate-binding protein): S659 (PhosphoGRID); PMID 17101780
- TPO2 (spermine transporter): T47 (PhosphoGRID); PMID 11875433, 21177495
- YKR018C (uncharacterized protein): S380 (PhosphoGRID); PMID 17330950, 17563356, 18407956, 19684113, 19779198, 19795423, 19823750, 20702584, 21177495
- YPK2 (putative protein kinase YPK2): T501 (UniProt); PMID 16055732
